Pathway figure: Among enzyme inhibitors  used in agriculture, glyphosate (N-phosphomethyl glycine) is  remarkable
Paper: PMC33334
